Network: Regulation of SERCA
KEGG network element N01646, Homo sapiens
Type: Reference

Definition:
(PLN,SLN,MLN,ELN,ALN) -| ATP2A

Steps:
Step 1: (PLN,SLN,MLN,ELN,ALN) (PLN, SLN, MLN, ELN, ARLN) inhibits ATP2A (ATP2A1, ATP2A2, ATP2A3).

Genes:
PLN; phospholamban (GeneID 5350)
SLN; sarcolipin (GeneID 6588)
MLN; motilin (GeneID 4295)
ELN; elastin (GeneID 2006)
C4orf3; chromosome 4 open reading frame 3 (GeneID 401152)
ATP2A1; ATPase sarcoplasmic/endoplasmic reticulum Ca2+ transporting 1 (GeneID 487)
ATP2A2; ATPase sarcoplasmic/endoplasmic reticulum Ca2+ transporting 2 (GeneID 488)
ATP2A3; ATPase sarcoplasmic/endoplasmic reticulum Ca2+ transporting 3 (GeneID 489)

Network maps:
Calcium signaling (nt06528)

Pathways:
Calcium signaling pathway (hsa04020)

References:
Rathod N et al. Nothing Regular about the Regulins: Distinct Functional Properties of SERCA Transmembrane Peptide Regulatory Subunits. Int J Mol Sci 22:ijms22168891 (2021) doi:10.3390/ijms22168891
